LINC core complex
Homo sapiens, CORUM

LINC selectively binds to the promoters of G2/M genes whose products are required for mitosis and plays an important role in their cell cycle dependent activation.

Functions: G2/M transition of mitotic cell cycle; nucleus; positive regulation of DNA-templated transcription
Cell line: MOLT-4 cells
Purification: anti tag coimmunoprecipitation; cosedimentation through density gradient
Reference: PMID 17671431

Subunits (5):
- LIN37 (lin-37 DREAM MuvB core complex component): Protein lin-37 homolog
- LIN52 (lin-52 DREAM MuvB core complex component): Protein lin-52 homolog
- LIN54 (lin-54 DREAM MuvB core complex component): Protein lin-54 homolog
- LIN9 (lin-9 DREAM MuvB core complex component): Protein lin-9 homolog
- RBBP4 (RB binding protein 4, chromatin remodeling factor): Histone-binding protein RBBP4
